CCND1 (cyclin D1)
Homo sapiens, CollecTRI

Content: signed transcription factor to target gene interactions collected from curated and text-mined resources

Activated targets (1):
- MSI1 (musashi RNA binding protein 1): SIGNOR; PMID 20443831
